Candidate Homo sapiens genes, from OCR of the figure and alias matching: WNT1, CTNNB1, CCND1

Caption: The schematic illustration of the potential molecular mechanism of miR‐148a‐3p as a tumour suppressor in PC. miR‐148a‐3p was remarkably down‐regulated in PC and negatively regulated Wnt1, which was a direct functional target of miR‐148a‐3p. miR‐148a‐3p suppressed EMT and stemness properties as well as the proliferation, migration and invasion via inhibiting Wnt1‐mediated Wnt/β‐catenin pathway in PC
Paper: MicroRNA‐148a‐3p suppresses epithelial‐to‐mesenchymal transition and stemness properties via Wnt1‐mediated Wnt/β‐catenin pathway in pancreatic cancer. Xiaowei Fu, et al. J Cell Mol Med. 2020 Nov;24(22):13020-13035. PMC7701524, F10
Pathway figure: Schematic illustration of the potential molecular mechanism of miR‐148a‐3p as a tumour suppressor in PC
